Organism: Mus musculus
Source: CORUM 5.0

Subunits:
- Cd3e
- Mink1
- Nck1

Complex: Cd3e-Nck1-Mink1 complex